Arsenicals
Magallana gigas, Comparative Toxicogenomics Database, MeSH D001152

Interactions in context:
- [Arsenicals co-treated with Protons] results in increased activity of CAT protein (PMID 26760276)

Effects on cell and tissue processes:
- [Arsenicals co-treated with Protons] results in increased glutathione derivative biosynthetic process, in Tissues (PMID 26760276)
- Arsenicals results in increased glutathione derivative biosynthetic process, in Tissues (PMID 26760276)
- Arsenicals results in increased glutathione metabolic process, in Tissues (PMID 26760276)
- [Arsenicals results in increased glutathione metabolic process] which results in increased abundance of Glutathione, in Tissues (PMID 26760276)
- [Arsenicals co-treated with Protons] results in decreased one-carbon metabolic process, in Tissues (PMID 26760276)
- Arsenicals results in decreased one-carbon metabolic process, in Tissues (PMID 26760276)
